MNXR176316: levan hydrolase

Reaction: sucrose (MNXM1104180) + D-fructose (MNXM1363862) = a levan (MNXM733774) + H2O (WATER)
Not balanced or not checked.
Compounds:
- sucrose (MNXM1104180; chebi:17992), C12H22O11, charge 0, SMILES OC[C@H]1O[C@@](CO)(O[C@H]2O[C@H](CO)[C@@H](O)[C@H](O)[C@H]2O)[C@@H](O)[C@@H]1O
- D-fructose (MNXM1363862; chebi:37721), C6H12O6, charge 0, SMILES OC[C@H]1OC(O)(CO)[C@@H](O)[C@@H]1O
- a levan (MNXM733774; metacycM:Levan), C24H41O21*, charge 0, SMILES [*]OC[C@H]1O[C@@](CO)(OC[C@H]2O[C@@](CO)(OC[C@H]3O[C@@](CO)(O[C@H]4O[C@H](CO)[C@@H](O)[C@H](O)[C@H]4O)[C@@H](O)[C@@H]3O)[C@@H](O)[C@@H]2O)[C@@H](O)[C@@H]1O
- H2O (WATER; mnx:WATER), H2O, charge 0, SMILES [H]O[H]
EC numbers: 3.2.1.-

The same reaction in each source database:
- ModelSEED rxn22629 (levan hydrolase; RXN-12220.c): H2O + Levan = Sucrose + C10906
- ModelSEED rxn46511 (levan hydrolase): H2O + Levan = Sucrose + D-Fructose
